# ABCA9
Organism: Homo sapiens
Identifier: Q8IUA7
Protein name: ATP-binding cassette sub-family A member 9

Regulation collected from pathway and interaction resources:
FOXP3 (Forkhead box protein P3) regulates transcription of ABCA9 [HTRIdb; PMID 20554955]

Intercellular roles and location: cell surface, intracellular, receptor, transmembrane, transporter